Organism: Escherichia coli K-12 MG1655
Source: RegulonDB 14.5
Location: 1312351-1313663, reverse strand
Promoter sequences: the transcription start is the capital letter

Genes in order:
1. yciC (b1255): putative inner membrane protein
2. yciB (b1254): inner membrane protein YciB

Transcription units:
- yciC, yciB, from promoter yciCp (sigma70), start -35 from yciC, sequence tgcttttccatacaagacctgatgctgccacccgaggcttaaccagggtacaattgcccgCtaattaacacctgcataaaa; ends at a mapped terminator. Weak evidence, PMID 3058546.

Operon: yciCB
